RHEA:84919: (2E,7Z,10Z)-hexadecatrienoyl-CoA + H2O = (3R)-hydroxy-(7Z,10Z)-hexadecadienoyl-CoA

Left side:
- (2E,7Z,10Z)-hexadecatrienoyl-CoA [(2E,7Z,10Z)-hexadecatrienoyl-CoA(4−)]: CHEBI:233785; formula C37H56N7O17P3S, charge -4; SMILES CCCCC/C=C\C/C=C\CCC/C=C/C(=O)SCCNC(=O)CCNC(=O)[C@H](O)C(C)(C)COP(=O)([O-])OP(=O)([O-])OC[C@H]1O[C@@H](n2cnc3c(N)ncnc32)[C@H](O)[C@@H]1OP(=O)([O-])[O-]
- H2O [water]: CHEBI:15377; formula H2O, charge 0; SMILES O
Right side:
- (3R)-hydroxy-(7Z,10Z)-hexadecadienoyl-CoA [(3R,7Z,10Z)-3-hydroxyhexadecadienoyl-CoA(4−)]: CHEBI:233786; formula C37H58N7O18P3S, charge -4; SMILES CCCCC/C=C\C/C=C\CCC[C@@H](O)CC(=O)SCCNC(=O)CCNC(=O)[C@H](O)C(C)(C)COP(=O)([O-])OP(=O)([O-])OC[C@H]1O[C@@H](n2cnc3c(N)ncnc32)[C@H](O)[C@@H]1OP(=O)([O-])[O-]
Reaction SMILES (left to right): CCCCC/C=C\C/C=C\CCC/C=C/C(=O)SCCNC(=O)CCNC(=O)[C@H](O)C(C)(C)COP(=O)([O-])OP(=O)([O-])OC[C@H]1O[C@@H](N2C=NC3=C2N=CN=C3N)[C@H](O)[C@@H]1OP(=O)([O-])[O-].[H]O[H]>>CCCCC/C=C\C/C=C\CCC[C@@H](O)CC(=O)SCCNC(=O)CCNC(=O)[C@H](O)C(C)(C)COP(=O)([O-])OP(=O)([O-])OC[C@H]1O[C@@H](N2C=NC3=C2N=CN=C3N)[C@H](O)[C@@H]1OP(=O)([O-])[O-]
Status: preliminary, chemically balanced.
Comment: Inferred from experimental evidence in parent RHEA:78931.
Specific form of: a long-chain (3R)-hydroxyacyl-CoA = a long-chain (2E)-enoyl-CoA + H2O (RHEA:78931)

Enzymes curated in Swiss-Prot (3 proteins, 3 organisms):
- Homo sapiens (Human): HSD17B4, Peroxisomal multifunctional enzyme type 2 (P51659; physiological direction left-to-right; curator inference; PMID:15060085)
- Mus musculus (Mouse): Hsd17b4, Peroxisomal multifunctional enzyme type 2 (P51660; physiological direction left-to-right; by similarity)
- Rattus norvegicus (Rat): Hsd17b4, Peroxisomal multifunctional enzyme type 2 (P97852; physiological direction left-to-right; by similarity)

Literature: PMID:35951481
